A compound

Properties
* Formula: C49H80N7O17P3S
* Exact mass: 1163.4544
* Mol weight: 1164.18

Pathways
* Biosynthesis of unsaturated fatty acids (map01040)
* Metabolic pathways (map01100)
* Fatty acid metabolism (map01212)

Classification
* Lipids > FA  Fatty acyls > FA07 Fatty esters > FA0705 Fatty acyl CoAs

This compound is (10Z,13Z,16Z,19Z,22Z)-Octacosapentaenoyl-CoA.
KEGG compound C21967

Cross-references
* PubChem: 376219000
